Evaluation of the Trypanosoma brucei 6-oxopurine salvage pathway as a potential target for drug discovery
Evaluation of the Trypanosoma brucei 6-oxopurine salvage pathway as a potential target for drug discovery. Eva Doleželová, et al. PLoS Negl Trop Dis. 2018 Feb;12(2):e0006301. PMC5843355, F1

NH, nucleoside hydrolase; AK, adenosine kinase; APRT, adenine phosphoribosyl transferase; AMP, AMP deaminase; HGPRT, hypoxanthine guanine phosphoribosyl transferase; HGXPRT, hypoxanthine guanine xanthine phosphoribosyl transferase; IMPD, inosine-5´-monophopshate dehydrogenase; GMPS, GMP synthase; GDA, guanine deaminase; GMPR, GMP reductase; AMP DA, AMP deaminase; ADSS, adenylosuccinate synthetase; ADSL, adenylosuccinate lyase.

Possible Homo sapiens genes, matched automatically to the figure's text: APRT, GDA, GMPS, ADSL, GMPR
